methyl octadecanoate (cpd15969) in ModelSEED biochemistry

formula C19H37O2, charge -1, mass 297.0

BiGG m1ocdca

Formed in:
- 2 NADPH + 3 H+ + Palmitate + D-methylmalonyl-CoA <=> H2O + 2 NADP + CoA + CO2 + methyl octadecanoate (rxn10683)
Consumed in:
- 2 NADPH + 3 H+ + D-methylmalonyl-CoA + methyl octadecanoate <=> H2O + 2 NADP + CoA + CO2 + di-methyl arachic acid (rxn10735)